Pathway figure: Joint metabolome and transcriptome analysis of the effects of exogenous GA3 on endogenous hormones in sweet cherry and mining of potential regulatory genes
Paper: Joint metabolome and transcriptome analysis of the effects of exogenous GA3 on endogenous hormones in sweet cherry and mining of potential regulatory genes. Chaoqun Chen, et al. Front Plant Sci. 2022;13:1041068. PMC9623316, F5

Caption: Analysis of each hormone anabolic pathway. The circle heatmap represents the expression of DEMs, and the square heatmap represents the expression of DEGs.
